Biosynthetic pathway of naringenin
Polyphenols in the Mediterranean Diet: From Dietary Sources to microRNA Modulation. Roberto Cannataro, et al. Antioxidants (Basel). 2021 Feb;10(2):328. PMC7926722, F10

Possible Homo sapiens genes, matched automatically to the figure's text: LYST, CHRDL1
